# 4-Substituted aniline
KEGG compound C03084

Properties
Formula: C6H6NR

Cross-references
PubChem: 5982
ChEBI: 1932
